Mechanism diagram of the action of novel immunomodulators on AIH
The Role of Novel Immunomodulators in the Treatment of Autoimmune Hepatitis. Jing Li, et al. J Clin Transl Hepatol. 2025 Jun 28;13(6). PMC12134904, F6

(A) MMF inhibits IMPDH, suppressing DNA synthesis and ultimately blocking the progression of the cell cycle. (B) Tacrolimus and cyclosporine exert their immunosuppressive effects by inhibiting calcineurin, which in turn prevents the dephosphorylation of NFAT. This inhibition leads to suppression of gene transcription and ultimately disrupts the activation, proliferation, and differentiation of T cells. (C) Sirolimus inhibits nucleotide synthesis by suppressing the mTOR signaling pathway, consequently hindering cell cycle progression. (D) Infliximab binds to transmembrane TNF-α on the cell membrane surface, thereby inhibiting its forward signal transduction and consequently attenuating inflammatory responses. E. IL-2 binds to IL-2R, enhancing the immunosuppressive ability of Treg cells. F. In AIH, B cells generate autoantibodies that target liver cells, resulting in inflammation and necrosis. Rituximab specifically binds to the CD20 antigen on B cells, leading to their depletion and consequently reducing the production of these autoantibodies. G. Belimumab can block the interaction between BAFF and its receptor, thereby leading to weakened BAFF receptor signaling and inhibiting abnormal B cell activation. (Created with image.medpeer.cn). BAFF, B cell-activating factor; AIH, autoimmune hepatitis; NFAT, nuclear factor of activated T cells; MMF, mycophenolate mofetil; TNF, tumor necrosis factor; IL-2, interleukin-2
